Pathway figure: General regulatory mechanism of the HOG signaling pathway in fungi
Paper: Master and Commander in Fungal Pathogens: the Two-Component System and the HOG Signaling Pathway . Yong-Sun Bahn. Eukaryot Cell. 2008 Dec;7(12):2017-2036. PMC2593196, F1

Caption: General regulatory mechanism of the HOG signaling pathway in fungi. Abbreviations: HK, histidine KD; RR, response regulator receiver domain; S/T kinase, Ser/Thr protein KD; SBD, Ssk2/Ssk22 binding domain; HDS, Hog1 docking site; S/T-Y KD, Ser/Thr and Tyr dual-protein KD.
